Organism: Stutzerimonas stutzeri (strain A1501) (Pseudomonas stutzeri)

Member: Bifunctional protein FolD, gene folD (PST_2054), UniProt A4VL74, EC 1.5.1.5, 3.5.4.9
  (6R)-5,10-methylene-5,6,7,8-tetrahydrofolate + NADP(+) = (6R)-5,10-methenyltetrahydrofolate + NADPH [RHEA:22812]
  (6R)-5,10-methenyltetrahydrofolate + H2O = (6R)-10-formyltetrahydrofolate + H(+) [RHEA:23700]
  Function: Catalyzes the oxidation of 5,10-methylenetetrahydrofolate to 5,10-methenyltetrahydrofolate and then the hydrolysis of 5,10-methenyltetrahydrofolate to 10-formyltetrahydrofolate.
  Evidence for the pathway: by sequence model
Member: Serine hydroxymethyltransferase, gene glyA (PST_0940), UniProt A4VI36, EC 2.1.2.1
  (6R)-5,10-methylene-5,6,7,8-tetrahydrofolate + glycine + H2O = (6S)-5,6,7,8-tetrahydrofolate + L-serine [RHEA:15481]
  Cofactors: pyridoxal 5'-phosphate
  Location: Cytoplasm
  Evidence for the pathway: by sequence model

Pathway: tetrahydrofolate interconversion (one-carbon metabolism) in Stutzerimonas stutzeri (strain A1501) (Pseudomonas stutzeri).
